Relations of Homo sapiens ATP5PF in HumanCyc, through Pathway Commons
These relations were computed from reaction records, so a cited paper may support only one of the underlying steps.

ATP5PF catalyses a step that follows the step catalysed by AK1 [PMID 12110673]; AK2 [PMID 195572, 8843353, 9434148, 11485571, 11959398, 12110673 and 1 more]; AK3 [PMID 11485571, 11959398, 12110673, 15528193]; AK4 [PMID 12110673]; AK5 [PMID 10215863, 12110673]; AK7 [PMID 12110673]; AK8 [PMID 12110673]; DNM1 [PMID 12110673]; DNM1L [PMID 12110673]; DNM2 [PMID 12110673]; DNM3 [PMID 12110673]; GUK1 [PMID 8663313, 12110673]; LHPP [PMID 12110673]; LSG1 [PMID 12110673]; MTG1 [PMID 12110673]; NADK [PMID 11594753, 12110673]; NAXD [PMID 12110673, 21994945]; NME1 [PMID 9924799, 12110673]; NME2 [PMID 9924799, 12110673]; NME2P1 [PMID 12110673]; NME3 [PMID 12110673]; NME4 [PMID 9098850, 9099850, 11959398, 12110673, 15528193]; NME5 [PMID 12110673]; NME6 [PMID 12110673]; NME7 [PMID 12110673].
ATP5PF catalyses a step that follows the step catalysed by NOCT [PMID 12110673, 31147539]; NTPCR [PMID 12110673, 17291528]; PPA1 [PMID 12110673]; PPA2 [PMID 12110673]; PRUNE1 [PMID 12110673].
ATP5PF catalyses a step that precedes the step catalysed by ADCY1 [PMID 12110673]; ADCY10 [PMID 12110673]; ADCY2 [PMID 12110673]; ADCY3 [PMID 12110673]; ADCY4 [PMID 12110673]; ADCY5 [PMID 12110673]; ADCY6 [PMID 12110673]; ADCY7 [PMID 12110673]; ADCY8 [PMID 12110673]; ADCY9 [PMID 12110673]; CGAS [PMID 12110673, 30007416]; ENTPD1 [PMID 8529670, 8955160, 12110673]; ENTPD3 [PMID 12110673]; ENTPD8 [PMID 12110673]; NADK [PMID 11594753, 12110673]; NME1 [PMID 9924799, 12110673]; NME2 [PMID 9924799, 12110673]; NME2P1 [PMID 12110673]; NME3 [PMID 12110673]; NME4 [PMID 9098850, 9099850, 11959398, 12110673, 15528193]; NME5 [PMID 12110673]; NME6 [PMID 12110673]; NME7 [PMID 12110673]; OAS1 [PMID 3753689, 12110673]; OAS2 [PMID 3350819, 12110673].
ATP5PF catalyses a step that precedes the step catalysed by OAS3 [PMID 3350819, 9880533, 12110673].